Organism: Acinetobacter baumannii (strain AYE)

Sub-pathway: L-tryptophan from chorismate
Step 2 of 5: Anthranilate phosphoribosyltransferase, gene trpD (ABAYE1119), UniProt B0VBS2, EC 2.4.2.18
  N-(5-phospho-beta-D-ribosyl)anthranilate + diphosphate = 5-phospho-alpha-D-ribose 1-diphosphate + anthranilate [RHEA:11768]
  Cofactors: Mg(2+)
  Evidence for the pathway: by sequence model
Step 4 of 5: Indole-3-glycerol phosphate synthase, gene trpC (ABAYE1118), UniProt B0VBS1, EC 4.1.1.48
  1-(2-carboxyphenylamino)-1-deoxy-D-ribulose 5-phosphate + H(+) = (1S,2R)-1-C-(indol-3-yl)glycerol 3-phosphate + CO2 + H2O [RHEA:23476]
  Evidence for the pathway: by sequence model
Step 5 of 5: Tryptophan synthase alpha chain, gene trpA (ABAYE0613), UniProt B0V529, EC 4.2.1.20
  (1S,2R)-1-C-(indol-3-yl)glycerol 3-phosphate + L-serine = D-glyceraldehyde 3-phosphate + L-tryptophan + H2O [RHEA:10532]
  Function: The alpha subunit is responsible for the aldol cleavage of indoleglycerol phosphate to indole and glyceraldehyde 3-phosphate.
  Evidence for the pathway: by sequence model

Pathway: L-tryptophan biosynthesis (amino-acid biosynthesis) in Acinetobacter baumannii (strain AYE).
